Reaction: 2-oxoglutarate (MNXM1368744) + O2 (MNXM735438) + naringenin (MNXM738153) = CO2 (MNXM13) + H(+) (MNXM1) + succinate (MNXM25) + apigenin (MNXM879) + H2O (WATER)
Mass and charge balanced.
Compounds:
- 2-oxoglutarate (MNXM1368744; chebi:16810), C5H4O5, charge -2, SMILES O=C([O-])CCC(=O)C(=O)[O-]
- O2 (MNXM735438; chebi:15379), O2, charge 0, SMILES O=O
- naringenin (MNXM738153; chebi:50202), C15H12O5, charge 0, SMILES O=C1CC(C2=CC=C(O)C=C2)OC2=CC(O)=CC(O)=C12
- CO2 (MNXM13; chebi:16526), CO2, charge 0, SMILES O=C=O
- H(+) (MNXM1; mnx:PROTON), H, charge 1, SMILES [H+]
- succinate (MNXM25; chebi:30031), C4H4O4, charge -2, SMILES O=C([O-])CCC(=O)[O-]
- apigenin (MNXM879; chebi:58470), C15H9O5, charge -1, SMILES O=C1C=C(C2=CC=C(O)C=C2)OC2=C1C(O)=CC([O-])=C2
- H2O (WATER; mnx:WATER), H2O, charge 0, SMILES [H]O[H]

The same reaction in each source database:
- ModelSEED: O2 + 2-Oxoglutarate + Naringenin = H2O + CO2 + Succinate + H+ + Apigenin

Names: RXN-7686.c
EC numbers: 1.14.11.22 (Transferred entry: 1.14.20.5)
Source identifiers: ModelSEED rxn24378
MetaNetX MNXR176985
